BAF complex 3

Organism: Homo sapiens

Subunits
Actin-like protein 6A (ACTL6A, UniProt O96019). Involved in transcriptional activation and repression of select genes by chromatin remodeling (alteration of DNA-nucleosome topology). Required for maximal ATPase activity of SMARCA4/BRG1/BAF190A and for association of the SMARCA4/BRG1/BAF190A containing remodeling complex BAF with chromatin/nuclear matrix. Belongs to the neural progenitors-specific chromatin remodeling complex (npBAF complex) and is required for the proliferation of neural progenitors. During neural development a switch from a stem/progenitor to a post-mitotic chromatin remodeling mechanism occurs as neurons exit the cell cycle and become committed to their adult state. The transition from proliferating neural stem/progenitor cells to post-mitotic neurons requires a switch in subunit composition of the npBAF and nBAF complexes. As neural progenitors exit mitosis and differentiate into neurons, npBAF complexes which contain ACTL6A/BAF53A and PHF10/BAF45A, are exchanged for homologous alternative ACTL6B/BAF53B and DPF1/BAF45B or DPF3/BAF45C subunits in neuron-specific complexes (nBAF). The npBAF complex is essential for the self-renewal/proliferative capacity of the multipotent neural stem cells. The nBAF complex along with CREST plays a role regulating the activity of genes essential for dendrite growth (By similarity). Component of the NuA4 histone acetyltransferase (HAT) complex which is involved in transcriptional activation of select genes principally by acetylation of nucleosomal histones H4 and H2A. This modification may both alter nucleosome - DNA interactions and promote interaction of the modified histones with other proteins which positively regulate transcription. This complex may be required for the activation of transcriptional programs associated with oncogene and proto-oncogene mediated growth induction, tumor suppressor mediated growth arrest and replicative senescence, apoptosis, and DNA repair. NuA4 may also play a direct role in DNA repair when recruited to sites of DNA damage. Putative core component of the chromatin remodeling INO80 complex which is involved in transcriptional regulation, DNA replication and probably DNA repair.
AT-rich interactive domain-containing protein 1A (ARID1A, UniProt O14497). Involved in transcriptional activation and repression of select genes by chromatin remodeling (alteration of DNA-nucleosome topology). Binds DNA non-specifically. Belongs to the neural progenitors-specific chromatin remodeling complex (npBAF complex) and the neuron-specific chromatin remodeling complex (nBAF complex). During neural development a switch from a stem/progenitor to a post-mitotic chromatin remodeling mechanism occurs as neurons exit the cell cycle and become committed to their adult state. The transition from proliferating neural stem/progenitor cells to post-mitotic neurons requires a switch in subunit composition of the npBAF and nBAF complexes. As neural progenitors exit mitosis and differentiate into neurons, npBAF complexes which contain ACTL6A/BAF53A and PHF10/BAF45A, are exchanged for homologous alternative ACTL6B/BAF53B and DPF1/BAF45B or DPF3/BAF45C subunits in neuron-specific complexes (nBAF). The npBAF complex is essential for the self-renewal/proliferative capacity of the multipotent neural stem cells. The nBAF complex along with CREST plays a role regulating the activity of genes essential for dendrite growth (By similarity).
SWI/SNF-related matrix-associated actin-dependent regulator of chromatin subfamily B member 1 (SMARCB1, UniProt Q12824). Core component of the BAF (hSWI/SNF) complex. This ATP-dependent chromatin-remodeling complex plays important roles in cell proliferation and differentiation, in cellular antiviral activities and inhibition of tumor formation. The BAF complex is able to create a stable, altered form of chromatin that constrains fewer negative supercoils than normal. This change in supercoiling would be due to the conversion of up to one-half of the nucleosomes on polynucleosomal arrays into asymmetric structures, termed altosomes, each composed of 2 histones octamers. Stimulates in vitro the remodeling activity of SMARCA4/BRG1/BAF190A. Involved in activation of CSF1 promoter. Belongs to the neural progenitors-specific chromatin remodeling complex (npBAF complex) and the neuron-specific chromatin remodeling complex (nBAF complex). During neural development a switch from a stem/progenitor to a post-mitotic chromatin remodeling mechanism occurs as neurons exit the cell cycle and become committed to their adult state. The transition from proliferating neural stem/progenitor cells to post-mitotic neurons requires a switch in subunit composition of the npBAF and nBAF complexes. As neural progenitors exit mitosis and differentiate into neurons, npBAF complexes which contain ACTL6A/BAF53A and PHF10/BAF45A, are exchanged for homologous alternative ACTL6B/BAF53B and DPF1/BAF45B or DPF3/BAF45C subunits in neuron-specific complexes (nBAF). The npBAF complex is essential for the self-renewal/proliferative capacity of the multipotent neural stem cells. The nBAF complex along with CREST plays a role regulating the activity of genes essential for dendrite growth (By similarity). Plays a key role in cell-cycle control and causes cell cycle arrest in G0/G1.
SWI/SNF complex subunit SMARCC1 (SMARCC1, UniProt Q92922). Involved in transcriptional activation and repression of select genes by chromatin remodeling (alteration of DNA-nucleosome topology). May stimulate the ATPase activity of the catalytic subunit of the complex. Belongs to the neural progenitors-specific chromatin remodeling complex (npBAF complex) and the neuron-specific chromatin remodeling complex (nBAF complex). During neural development a switch from a stem/progenitor to a post-mitotic chromatin remodeling mechanism occurs as neurons exit the cell cycle and become committed to their adult state. The transition from proliferating neural stem/progenitor cells to post-mitotic neurons requires a switch in subunit composition of the npBAF and nBAF complexes. As neural progenitors exit mitosis and differentiate into neurons, npBAF complexes which contain ACTL6A/BAF53A and PHF10/BAF45A, are exchanged for homologous alternative ACTL6B/BAF53B and DPF1/BAF45B or DPF3/BAF45C subunits in neuron-specific complexes (nBAF). The npBAF complex is essential for the self-renewal/proliferative capacity of the multipotent neural stem cells. The nBAF complex along with CREST plays a role regulating the activity of genes essential for dendrite growth (By similarity).
SWI/SNF complex subunit SMARCC2 (SMARCC2, UniProt Q8TAQ2). Involved in transcriptional activation and repression of select genes by chromatin remodeling (alteration of DNA-nucleosome topology). Can stimulate the ATPase activity of the catalytic subunit of these complexes. May be required for CoREST dependent repression of neuronal specific gene promoters in non-neuronal cells. Belongs to the neural progenitors-specific chromatin remodeling complex (npBAF complex) and the neuron-specific chromatin remodeling complex (nBAF complex). During neural development a switch from a stem/progenitor to a post-mitotic chromatin remodeling mechanism occurs as neurons exit the cell cycle and become committed to their adult state. The transition from proliferating neural stem/progenitor cells to post-mitotic neurons requires a switch in subunit composition of the npBAF and nBAF complexes. As neural progenitors exit mitosis and differentiate into neurons, npBAF complexes which contain ACTL6A/BAF53A and PHF10/BAF45A, are exchanged for homologous alternative ACTL6B/BAF53B and DPF1/BAF45B or DPF3/BAF45C subunits in neuron-specific complexes (nBAF). The npBAF complex is essential for the self-renewal/proliferative capacity of the multipotent neural stem cells. The nBAF complex along with CREST plays a role regulating the activity of genes essential for dendrite growth (By similarity).
SWI/SNF-related matrix-associated actin-dependent regulator of chromatin subfamily E member 1 (SMARCE1, UniProt Q969G3). Involved in transcriptional activation and repression of select genes by chromatin remodeling (alteration of DNA-nucleosome topology). Belongs to the neural progenitors-specific chromatin remodeling complex (npBAF complex) and the neuron-specific chromatin remodeling complex (nBAF complex). During neural development a switch from a stem/progenitor to a post-mitotic chromatin remodeling mechanism occurs as neurons exit the cell cycle and become committed to their adult state. The transition from proliferating neural stem/progenitor cells to post-mitotic neurons requires a switch in subunit composition of the npBAF and nBAF complexes. As neural progenitors exit mitosis and differentiate into neurons, npBAF complexes which contain ACTL6A/BAF53A and PHF10/BAF45A, are exchanged for homologous alternative ACTL6B/BAF53B and DPF1/BAF45B or DPF3/BAF45C subunits in neuron-specific complexes (nBAF). The npBAF complex is essential for the self-renewal/proliferative capacity of the multipotent neural stem cells. The nBAF complex along with CREST plays a role regulating the activity of genes essential for dendrite growth (By similarity). Required for the coactivation of estrogen responsive promoters by Swi/Snf complexes and the SRC/p160 family of histone acetyltransferases (HATs). Also specifically interacts with the CoREST corepressor resulting in repression of neuronal specific gene promoters in non-neuronal cells.
SWI/SNF-related matrix-associated actin-dependent regulator of chromatin subfamily D member 2 (SMARCD2, UniProt Q92925). Involved in transcriptional activation and repression of select genes by chromatin remodeling (alteration of DNA-nucleosome topology).